MNXR200032: reaction in the MetaNetX namespace

Reaction: prostaglandin E2 = prostaglandin E2-UM
Not balanced or not checked.

The same reaction in each source database:
- MetaCyc RXN-23413: prostaglandin E2 => tetranor-PGEM
